Organism: Homo sapiens

Regulation collected from pathway and interaction resources:
- AR (Androgen receptor) regulates transcription of [this gene product] [HTRIdb; PMID 20610535]
- FOXP3 (Forkhead box protein P3) regulates transcription of [this gene product] [HTRIdb; PMID 20554955]
- Binding partners, no direction known: LRIF1 [HINT, IntAct; PMID 23542155, 26496610]

Intercellular roles and location: intracellular

Target: SMCHD1
Identifier: A6NHR9
Protein name: Structural maintenance of chromosomes flexible hinge domain-containing protein 1